Organism: Plasmodium falciparum 3D7
Source: Malaria Parasite Metabolic Pathways (MPMP)

Proteins in the map:
- AEP: PF3D7_1137200 (basal complex transmembrane protein 1)
- DPAP3: PF3D7_0404700 (dipeptidyl aminopeptidase 3)
- PPLP2: PF3D7_1216700 (perforin-like protein 2)
- SEA1: PF3D7_1021800 (schizont egress antigen-1)
- SERA5: PF3D7_0207600 (serine repeat antigen 5)
- SUB1: PF3D7_0507500 (subtilisin-like protease 1)

The pathway described above is: Merozoite egress

Category: Cell-Cell Interactions > Motility
